IL4: pathway-derived functional interactions
Reactome functional interaction network. Organism: Homo sapiens.

IL4 acts on [activation, same complex, shared input] PTPN6, SHC1.
IL4 acts on [activation] CBL, ETS1, MAPK14, PIK3CA, PIK3R1, STAT5A, STAT5B.
IL4 inhibits (-) [inhibition, same complex, shared input] JAK2, TYK2.
IL4 inhibits (-) [inhibition] IL12A, IL12B, IL12RB1, IL12RB2.
IL4 inhibits (-) and is acted on by [activation, inhibition] IL1B.
IL4 is acted on by [expression control] CEBPB, NFKB1, POU2F1, POU2F2, RELA.
IL4 is functionally linked, without direction, to [activation, inhibition, same complex, shared input] STAT6.
IL4 is functionally linked, without direction, to [same complex, same reaction, shared input] IL2RG, IL4R, JAK1, JAK3.
IL4 is functionally linked, without direction, to [same complex, shared input] DOK2, FES, GRB2, IL13RA1, INPP5D, IRS1, IRS2, STAT3.
IL4 is functionally linked, without direction, to [same reaction] CD40LG.
IL4 is inhibited by (-) [inhibition, same complex, shared input] SOCS5.
IL4 is inhibited by (-) [inhibition] SOCS1.